Pathway figure: Uncovering the Underlying Mechanisms of Ketamine as a Novel Antidepressant
Paper: Uncovering the Underlying Mechanisms of Ketamine as a Novel Antidepressant. Songbai Xu, et al. Front Pharmacol. 2021;12:740996. PMC9301111, F2
Possible Homo sapiens genes, matched automatically to the figure's text: GAPDH, SIAH1, MECP2, TSC2, RHEB, BDNF, NRG1, ERBB4, EEF2K, EEF2
Possible Mus musculus genes, matched automatically to the figure's text: Gapdh, Mecp2, Tsc2, Rheb, Bdnf, Nrg1, Erbb4, Eef2k, Eef2, ac

Caption: Proposed mechanisms underlying the antidepressant-like effects of ketamine and its metabolite (2R,6R)-HNK. In GABAergic inhibitory interneurons, ketamine is proposed to decrease GABA release onto glutamatergic presynaptic neurons by antagonizing NRG1/ErbB4 signaling pathway (1) and/or blockade of NMDARs (2), resulting in disinhibition of pyramidal neurons. Augmented glutamate transmission activates AMPARs and subsequently enhances BDNF release. In postsynaptic neurons, ketamine is proposed to augment BDNF/TrkB pathway by releasing the inhibition of BDNF translation from eEF2K (3), directly binding with its receptor TrkB (5), and/or by activating the PI3K-Akt and MEK-ERK signaling pathways (6). One of the downstream targets activated via PI3K-Akt and MEK-ERK signaling pathways is mTORC1, which is implicated in synaptogenesis- and synaptic plasticity-relevant processes. Besides direct activation by BDNF/TrkB signaling, blockade of NMDARs by ketamine is proposed to activate mTORC1 indirectly through compromising the ubiquitin-mediated degradation of mTORC1 activator Rheb (7), or by inhibition of extrasynaptic NMDARs (8). At rest, spontaneous vesicle release may play an important role in maintaining the activation of NMDARs at basal level. Reelin/ApoER2 may be implicated in this process and be modulated by ketamine (4). Inhibition of NMDAR by ketamine blockade may promote AMPAR insertion at postsynaptic sites as a homeostatic process (10). BDNF/TrkB signaling pathway may trigger phosphorylation of MeCP2, which is essential for sustained antidepression-like action of ketamine (11). In astrocyte, ketamine is proposed to trigger the translocation of Gas to non-raft domains, leading to enhanced AC activity and elevated BDNF expression (9). (2R,6R)-HNK may act on the presynaptic terminal to increase glutamate release, possibly via inhibition of mGluR2 receptors (A). Elevated glutamate release may activate postsynaptic AMPARs and enhance BDNF release (B). (2R,6R)-HNK may also facilitate the BDNF/TrkB signaling pathway by directly binding with TrkB (C), or by disrupting the interaction between TrkB and AP-2, thus inhibiting the endocytosis of TrkB (D). These mechanisms may have different temporal spatial features and may function synergistically or complementarily, leading to a rebalanced excitatory/inhibitory neurotransmission and restored integrity of neural circuits, which is indispensible for the antidepressant-like action of ketamine and (2R,6R)-HNK.
